Drug group: Daunorubicin
KEGG drug group DG00697

## Class
  Antineoplastic
  DG01682  Anthracycline antineoplastic
  DG01529  Topoisomerase inhibitor
  DG01527  Topoisomerase II inhibitor

## Members
  D07776  Daunorubicin (INN)
  D01264  Daunorubicin hydrochloride (JP19/USP)  <JP/US>
  D10787  Daunorubicin citrate

## Comment
  ATC code: L01DB02
